Pregnenolone Carbonitrile
Xenopus laevis, Comparative Toxicogenomics Database, MeSH D011285

Pregnenolone Carbonitrile results in increased expression of mRNA:
- CYP3A5.L, SULT1A1.S, SULT1C4.S, UGT1A1.L (PMID 39039701)
